Organism: Bacillus anthracis

Regulator: Arginine repressor, gene argR (BA_4398), UniProt Q81M56
  Location: Cytoplasm
  Function: Regulates arginine biosynthesis genes.

Sub-pathway: L-ornithine and N-acetyl-L-glutamate from L-glutamate and N(2)-acetyl-L-ornithine (cyclic)
Step 1 of 1: Arginine biosynthesis bifunctional protein ArgJ, gene argJ (BA_4354), UniProt Q81M96, EC 2.3.1.35, 2.3.1.1
  N(2)-acetyl-L-ornithine + L-glutamate = N-acetyl-L-glutamate + L-ornithine [RHEA:15349]
  L-glutamate + acetyl-CoA = N-acetyl-L-glutamate + CoA + H(+) [RHEA:24292]
  Location: Cytoplasm
  Evidence for the pathway: by sequence model

Sub-pathway: N(2)-acetyl-L-ornithine from L-glutamate
Step 1 of 4: Arginine biosynthesis bifunctional protein ArgJ, gene argJ (BA_4354), UniProt Q81M96, EC 2.3.1.35, 2.3.1.1
  N(2)-acetyl-L-ornithine + L-glutamate = N-acetyl-L-glutamate + L-ornithine [RHEA:15349]
  L-glutamate + acetyl-CoA = N-acetyl-L-glutamate + CoA + H(+) [RHEA:24292]
  Location: Cytoplasm
  Function: Catalyzes two activities which are involved in the cyclic version of arginine biosynthesis: the synthesis of N-acetylglutamate from glutamate and acetyl-CoA as the acetyl donor, and of ornithine by transacetylation between N(2)-acetylornithine and glutamate.
  Evidence for the pathway: by sequence model
Step 2 of 4: Acetylglutamate kinase, gene argB (BA_4353), UniProt Q81M97, EC 2.7.2.8
  N-acetyl-L-glutamate + ATP = N-acetyl-L-glutamyl 5-phosphate + ADP [RHEA:14629]
  Location: Cytoplasm
  Function: Catalyzes the ATP-dependent phosphorylation of N-acetyl-L-glutamate.
  Evidence for the pathway: by sequence model
Step 3 of 4: N-acetyl-gamma-glutamyl-phosphate reductase, gene argC (BA_4355), UniProt Q81M95, EC 1.2.1.38
  N-acetyl-L-glutamate 5-semialdehyde + phosphate + NADP(+) = N-acetyl-L-glutamyl 5-phosphate + NADPH + H(+) [RHEA:21588]
  Location: Cytoplasm
  Function: Catalyzes the NADPH-dependent reduction of N-acetyl-5-glutamyl phosphate to yield N-acetyl-L-glutamate 5-semialdehyde.
  Evidence for the pathway: by sequence model
Step 4 of 4: Acetylornithine aminotransferase, gene argD (BA_4352), UniProt Q81M98, EC 2.6.1.11
  N(2)-acetyl-L-ornithine + 2-oxoglutarate = N-acetyl-L-glutamate 5-semialdehyde + L-glutamate [RHEA:18049]
  Cofactors: pyridoxal 5'-phosphate
  Location: Cytoplasm
  Evidence for the pathway: by sequence model

Sub-pathway: carbamoyl phosphate from bicarbonate
Step 1 of 1: Carbamoyl phosphate synthase small chain, gene carA (BA_4026), UniProt Q81WF1, EC 6.3.5.5
  hydrogencarbonate + L-glutamine + 2 ATP + H2O = carbamoyl phosphate + L-glutamate + 2 ADP + phosphate + 2 H(+) [RHEA:18633]
  L-glutamine + H2O = L-glutamate + NH4(+) [RHEA:15889]
  Function: Small subunit of the glutamine-dependent carbamoyl phosphate synthetase (CPSase). CPSase catalyzes the formation of carbamoyl phosphate from the ammonia moiety of glutamine, carbonate, and phosphate donated by ATP, constituting the first step of 2 biosynthetic pathways, one leading to arginine and/or urea and the other to pyrimidine nucleotides. The small subunit (glutamine amidotransferase) binds and cleaves glutamine to supply the large subunit with the substrate ammonia.
  Evidence for the pathway: by sequence model
Step 1 of 1: Carbamoyl phosphate synthase large chain, gene carB (BA_4025), UniProt Q81WF2, EC 6.3.4.16, 6.3.5.5
  hydrogencarbonate + L-glutamine + 2 ATP + H2O = carbamoyl phosphate + L-glutamate + 2 ADP + phosphate + 2 H(+) [RHEA:18633]
  hydrogencarbonate + NH4(+) + 2 ATP = carbamoyl phosphate + 2 ADP + phosphate + 2 H(+) [RHEA:18029]
  Cofactors: Mg(2+), Mn(2+)
  Function: Large subunit of the glutamine-dependent carbamoyl phosphate synthetase (CPSase). CPSase catalyzes the formation of carbamoyl phosphate from the ammonia moiety of glutamine, carbonate, and phosphate donated by ATP, constituting the first step of 2 biosynthetic pathways, one leading to arginine and/or urea and the other to pyrimidine nucleotides. The large subunit (synthetase) binds the substrates ammonia (free or transferred from glutamine from the small subunit), hydrogencarbonate and ATP and carries out an ATP-coupled ligase reaction, activating hydrogencarbonate by forming carboxy phosphate which reacts with ammonia to form carbamoyl phosphate.
  Evidence for the pathway: by sequence model

Sub-pathway: L-arginine from L-ornithine and carbamoyl phosphate
Step 1 of 3: Ornithine carbamoyltransferase, gene argF (BA_4351), UniProt Q81M99, EC 2.1.3.3
  carbamoyl phosphate + L-ornithine = L-citrulline + phosphate + H(+) [RHEA:19513]
  Location: Cytoplasm
  Function: Reversibly catalyzes the transfer of the carbamoyl group from carbamoyl phosphate (CP) to the N(epsilon) atom of ornithine (ORN) to produce L-citrulline.
  Evidence for the pathway: by sequence model
Step 2 of 3: Argininosuccinate synthase, gene argG (BA_4880), UniProt Q81KV7, EC 6.3.4.5
  L-citrulline + L-aspartate + ATP = 2-(N(omega)-L-arginino)succinate + AMP + diphosphate + H(+) [RHEA:10932]
  Location: Cytoplasm
  Evidence for the pathway: by sequence model
Step 3 of 3: Argininosuccinate lyase, gene argH-2 (BA_4879), UniProt Q81KV8, EC 4.3.2.1
  2-(N(omega)-L-arginino)succinate = fumarate + L-arginine [RHEA:24020]
  Location: Cytoplasm
  Evidence for the pathway: by sequence model

Pathway: L-arginine biosynthesis (amino-acid biosynthesis) in Bacillus anthracis.
